MNXR163103: Metabolism (Formation/Degradation) of Trptyrtyr

Reaction: L-tryptophan (MNXM741553) + 2 L-tyrosine (MNXM76) = Tryptophanyl-Tyrosyl-Tyrosine (MNXM744953) + 2 H2O (WATER)
Mass and charge balanced.
Compounds:
- L-tryptophan (MNXM741553; chebi:57912), C11H12N2O2, charge 0, SMILES [NH3+][C@@H](CC1=CNC2=C1C=CC=C2)C(=O)[O-]
- L-tyrosine (MNXM76; chebi:58315), C9H11NO3, charge 0, SMILES [NH3+][C@@H](CC1=CC=C(O)C=C1)C(=O)[O-]
- Tryptophanyl-Tyrosyl-Tyrosine (MNXM744953; biggM:trptyrtyr), C29H30N4O6, charge 0, SMILES N[C@H](CC1=CNC2=C1C=CC=C2)C(=O)N[C@@H](CC1=CC=C(O)C=C1)C(=O)N[C@H](CC1=CC=C(O)C=C1)C(=O)O
- H2O (WATER; mnx:WATER), H2O, charge 0, SMILES [H]O[H]

The same reaction in each source database:
- BiGG TRPTYRTYRr (Metabolism (Formation/Degradation) of Trptyrtyr): L-Tryptophan + 2 L-Tyrosine = 2 H2O H2O + Tryptophanyl-Tyrosyl-Tyrosine
